flumetralin
Gallus gallus, Comparative Toxicogenomics Database, MeSH C000617134

Interactions in context:
- flumetralin binds to and results in increased activity of ESR1 protein (PMID 33049310)
